# Uterine Cervical Neoplasm
Organism: Homo sapiens
Source: DisGeNet, disease

Members (29):
- APOBEC3B, BIRC5, CASP8, CCND1, CLPTM1L, CTNNB1, EGFR, ERCC1, FGFR3, HES1, HLA-DPB1, HRAS, JAK2, KRAS, MTHFR, MTOR, MYC, NOTCH1, NOTCH2, PIAS3, POU4F1, RARB, STAT3, TERT, TP53, VEGFA, WNT2, WNT5A, YY1